Pathway figure: General RTK endocytosis and recycling pathways
Paper: Receptor Tyrosine Kinase endocytosis in endothelium: biology and signaling. Xi Zhang, et al. Arterioscler Thromb Vasc Biol. ;34(9):1831-1837. PMC4141018, F1

Caption: General RTK endocytosis and recycling pathways. Ligand binding induces RTK activation and internalization (only clathrin-mediated pathway is shown). Internalized RTK undergoes trafficking to Rab5-positive endosomes, where they are sorted for either degradation or recycling. The degradation pathway is mediated by Rab7, whereas the recycling pathway is dependent upon Rab4 (short-loop) or Rab11 (long-loop). Specific details may vary for each particular RTK.
